abcc1 (ZFIN:ZDB-GENE-050517-15)
GO-CAM causal activity model. Organism: Danio rerio.

Annotated activities:
- abcc1 acts causally upstream of or within detoxification of cadmium ion [PMID 28282619]
- abcc1 acts causally upstream of or within detoxification [PMID 28282619]